Cytochalasin D
Homo sapiens, Comparative Toxicogenomics Database, MeSH D015638

Cytochalasin D affects the localization of protein:
- SMAD1, SMAD2, SMAD3, SNAI1 (PMID 25756282)
- UPF1 (PMID 28743738)

Cytochalasin D results in increased stability of mRNA:
- CXCL8, IL6 (PMID 16499908)

Cytochalasin D results in increased phosphorylation of protein:
- IKBKB, NFKBIA (PMID 17029595)

Cytochalasin D results in increased expression of mRNA:
- CDH1 (PMID 25756282)

Cytochalasin D results in increased expression of protein:
- CDH1 (PMID 25756282)

Cytochalasin D affects the localization of mRNA mutant form:
- GPX1 (PMID 28743738)

Cytochalasin D results in decreased chemical synthesis of protein:
- IL6 (PMID 16499908)

Cytochalasin D results in decreased localization of protein:
- NFATC4 (PMID 17044076)

Cytochalasin D results in decreased activity of protein:
- P2RX1 (PMID 21757694)

Cytochalasin D results in decreased uptake of protein:
- PDX1 (PMID 16405074)

Cytochalasin D results in increased expression of:
- PLAT (PMID 12371961)

Cytochalasin D results in decreased secretion of protein:
- RS1 (PMID 21738583)

Interactions in context:
- Cytochalasin D inhibits the reaction [Oxygen results in increased expression of ACTA2 mRNA] (PMID 23517783)
- Cytochalasin D inhibits the reaction [Oxygen results in increased expression of ACTA2 protein] (PMID 23517783)
- Cytochalasin D inhibits the reaction [UPF1 protein binds to ACTG1 protein] (PMID 28743738)
- Cytochalasin D inhibits the reaction [UPF2 protein binds to ACTG1 protein] (PMID 28743738)
- Cytochalasin D inhibits the reaction [UPF3B protein binds to ACTG1 protein] (PMID 28743738)
- [Cytochalasin D results in increased expression of CDH1 protein] which results in decreased activity of RHOA protein (PMID 25756282)
- RHOA protein mutant form affects the reaction [Cytochalasin D results in increased expression of CDH1 protein] (PMID 25756282)
- Cytochalasin D inhibits the reaction [Oxygen results in increased expression of COL1A1 mRNA] (PMID 23517783)
- Cytochalasin D inhibits the reaction [Oxygen results in increased expression of COL1A2 mRNA] (PMID 23517783)
- Cytochalasin D inhibits the reaction [Particulate Matter results in increased secretion of CSF2 protein] (PMID 10645887)
- Cytochalasin D inhibits the reaction [Vehicle Emissions results in increased secretion of CSF2 protein] (PMID 10645887)
- Cytochalasin D inhibits the reaction [Asbestos, Serpentine results in increased secretion of CXCL8 protein] (PMID 8089496)
- Cytochalasin D inhibits the reaction [Particulate Matter results in increased expression of CXCL8 protein] (PMID 26303504)
- Cytochalasin D inhibits the reaction [Smoke results in increased expression of CXCL8 mRNA] (PMID 23670201)
- Cytochalasin D inhibits the reaction [Smoke results in increased secretion of CXCL8 protein] (PMID 23670201)
- Cytochalasin D inhibits the reaction [Titanium results in increased secretion of CXCL8 protein] (PMID 16392133)
- Cytochalasin D inhibits the reaction [Vehicle Emissions results in increased expression of CXCL8 mRNA] (PMID 23670201)
- Cytochalasin D promotes the reaction [CXCL8 protein results in decreased expression of CXCR1 protein] (PMID 11145710)
- Cytochalasin D promotes the reaction [CXCL8 protein results in decreased expression of CXCR2 protein] (PMID 11145710)
- Cytochalasin D inhibits the reaction [Asbestos, Crocidolite results in decreased phosphorylation of EGFR protein] (PMID 15626777)
- Cytochalasin D inhibits the reaction [Particulate Matter results in increased expression of F3 mRNA] (PMID 25858758)
- Cytochalasin D inhibits the reaction [TNF protein affects the localization of ICAM1 protein] (PMID 15034928)
- Cytochalasin D promotes the reaction [[IFNG protein co-treated with IL1B protein co-treated with TNF protein] results in increased expression of NOS2 mRNA] (PMID 12799187)
- Cytochalasin D results in decreased localization of [IKBKB protein binds to NFKBIA protein] (PMID 17029595)
- Cytochalasin D inhibits the reaction [Asbestos, Crocidolite results in increased secretion of IL1B protein] (PMID 18403674, 24760326)
- Cytochalasin D inhibits the reaction [[Lipopolysaccharides co-treated with Silicon Dioxide] results in increased cleavage of and results in increased secretion of IL1B protein] (PMID 18604214)
- Cytochalasin D inhibits the reaction [[Lipopolysaccharides co-treated with Uric Acid] results in increased cleavage of and results in increased secretion of IL1B protein] (PMID 18604214)
- Cytochalasin D inhibits the reaction [Nanotubes, Carbon results in increased secretion of IL1B protein] (PMID 24760326)
- Cytochalasin D inhibits the reaction [[Tetradecanoylphorbol Acetate co-treated with aluminum sulfate] results in increased secretion of IL1B protein] (PMID 24158569)
- Cytochalasin D inhibits the reaction [titanium dioxide results in increased secretion of IL1B protein] (PMID 30320338)
- Cytochalasin D inhibits the reaction [Uric Acid results in increased secretion of IL1B protein] (PMID 18403674)
- Cytochalasin D promotes the reaction [TNF results in increased expression of MMP9 mRNA] (PMID 17560598)
- Cytochalasin D inhibits the reaction [Oxygen affects the localization of MRTFA protein] (PMID 23517783)
- Cytochalasin D inhibits the reaction [Cisplatin results in increased degradation of SLC31A1 protein] (PMID 17108132)
- Cytochalasin D deficiency results in decreased activity of and affects the localization of STAT1 protein (PMID 28086195)
- Cytochalasin D deficiency results in decreased activity of and affects the localization of STAT3 protein (PMID 28086195)
- Cytochalasin D inhibits the reaction [TNF protein affects the localization of VCAM1 protein] (PMID 15034928)
- Cytochalasin D inhibits the reaction [TNF protein results in increased expression of VCAM1 protein] (PMID 15034928)
- Cytochalasin D inhibits the reaction [Cadmium Chloride affects the localization of TXN protein] (PMID 22961094)

Effects on cell and tissue processes:
- Cytochalasin D results in increased actin filament depolymerization, in Breast, MCF-7 Cells (PMID 25756282)
- Cytochalasin D inhibits the reaction [Colforsin results in increased cell differentiation], in HT29 Cells (PMID 10413674)
- Cytochalasin D inhibits the reaction [Oxygen results in increased collagen biosynthetic process], in Lung, Cell Line (PMID 23517783)
- Cytochalasin D results in decreased cytokinesis, in HeLa Cells (PMID 28343997)
- [Cytochalasin D results in decreased cytokinesis] which affects organelle inheritance, in HeLa Cells (PMID 28343997)
- Cytochalasin D results in increased negative regulation of actin filament polymerization, in Respiratory Mucosa, Cell Line (PMID 28743738)
- Cytochalasin D results in increased negative regulation of nuclear-transcribed mRNA catabolic process, nonsense-mediated decay, in Respiratory Mucosa, Cell Line (PMID 28743738)
- [Cytochalasin D results in increased negative regulation of nuclear-transcribed mRNA catabolic process, nonsense-mediated decay] which results in decreased degradation of CFTR mRNA mutant form, in Respiratory Mucosa, Cell Line (PMID 28743738)
- Cytochalasin D inhibits the reaction [Ceramides affects positive regulation of apoptotic process], in Ovary, Cell Line, Tumor (PMID 23495037)
- Cytochalasin D inhibits the reaction [Resveratrol affects positive regulation of apoptotic process], in Ovary, Cell Line, Tumor (PMID 23495037)
- Cytochalasin D affects positive regulation of cell death, in Bone and Bones, Fibroblasts, Cell Line, Tumor (PMID 23194827)
- Cytochalasin D inhibits the reaction [Smoke affects positive regulation of interleukin-8 production], in Blood, Monocytes, Cell Line, Tumor (PMID 23670201)
- Cytochalasin D inhibits the reaction [Smoke affects positive regulation of interleukin-8 production], in Lung, Epithelial Cells, Cell Line (PMID 23670201)
- Cytochalasin D inhibits the reaction [Vehicle Emissions affects positive regulation of interleukin-8 production], in Blood, Monocytes, Cell Line, Tumor (PMID 23670201)
- Cytochalasin D inhibits the reaction [Vehicle Emissions affects positive regulation of interleukin-8 production], in Lung, Epithelial Cells, Cell Line (PMID 23670201)
- Cytochalasin D results in increased translational readthrough, in Respiratory Mucosa, Cell Line (PMID 28743738)
- [Cytochalasin D results in increased translational readthrough] which results in increased expression of CFTR protein mutant form, in Respiratory Mucosa, Cell Line (PMID 28743738)
- [Cytochalasin D results in increased translational readthrough] which results in increased expression of GPX1 protein mutant form, in Respiratory Mucosa, Cell Line (PMID 28743738)
- UPF1 protein promotes the reaction [Cytochalasin D results in increased translational readthrough], in Respiratory Mucosa, Cell Line (PMID 28743738)
- UPF1 protein promotes the reaction [[Cytochalasin D results in increased translational readthrough] which results in increased expression of CFTR protein mutant form], in Respiratory Mucosa, Cell Line (PMID 28743738)
- UPF2 protein promotes the reaction [Cytochalasin D results in increased translational readthrough], in Respiratory Mucosa, Cell Line (PMID 28743738)
- UPF2 protein promotes the reaction [[Cytochalasin D results in increased translational readthrough] which results in increased expression of CFTR protein mutant form], in Respiratory Mucosa, Cell Line (PMID 28743738)
- UPF3B protein promotes the reaction [Cytochalasin D results in increased translational readthrough], in Respiratory Mucosa, Cell Line (PMID 28743738)
- UPF3B protein promotes the reaction [[Cytochalasin D results in increased translational readthrough] which results in increased expression of CFTR protein mutant form], in Respiratory Mucosa, Cell Line (PMID 28743738)
